LPS lipid A biosynthesis in Oceanobacillus iheyensis (strain DSM 14371 / CIP 107618 / JCM 11309 / KCTC 3954 / HTE831)

Class: Bacterial outer membrane biogenesis

Member: Bifunctional protein GlmU, gene glmU (OB0058), UniProt Q8CXP9, EC 2.7.7.23, 2.3.1.157
  alpha-D-glucosamine 1-phosphate + acetyl-CoA = N-acetyl-alpha-D-glucosamine 1-phosphate + CoA + H(+) [RHEA:13725]
  N-acetyl-alpha-D-glucosamine 1-phosphate + UTP + H(+) = UDP-N-acetyl-alpha-D-glucosamine + diphosphate [RHEA:13509]
  Cofactors: Mg(2+)
  Location: Cytoplasm
  Evidence for the pathway: by sequence model
